# COL12A1
Organism: Homo sapiens

Complexes listed under this subunit:
Collagen type XII trimer: COL12A1 [ComplexPortal; PMID 17876790, 14755292, 1916105]